Relations of Homo sapiens LINC02961 in Comparative Toxicogenomics Database, through Pathway Commons

LINC02961 is affected by valproic acid [PMID 28001369].